MNXR113255: R09854

Reaction: 2-methylpropanoyl-CoA (MNXM1104531) + N-Demethyl-desepoxymaytansinol (MNXM12389) = N-Demethyl-desepoxyansamitocin P-3 (MNXM12388) + CoA (MNXM727276)
Mass and charge balanced.
Compounds:
- 2-methylpropanoyl-CoA (MNXM1104531; chebi:57338), C25H38N7O17P3S, charge -4, SMILES CC(C)C(=O)SCCNC(=O)CCNC(=O)[C@H](O)C(C)(C)COP(=O)([O-])OP(=O)([O-])OC[C@H]1O[C@@H](N2C=NC3=C2N=CN=C3N)[C@H](O)[C@@H]1OP(=O)([O-])[O-]
- N-Demethyl-desepoxymaytansinol (MNXM12389; keggC:C20136), C27H35ClN2O7, charge 0, SMILES COC1=CC2=CC(=C1Cl)NC(=O)C[C@H](O)/C(C)=C/[C@H](C)[C@@H]1C[C@@](O)(NC(=O)O1)[C@H](OC)/C=C/C=C(\C)C2
- N-Demethyl-desepoxyansamitocin P-3 (MNXM12388; chebi:138882), C31H41ClN2O8, charge 0, SMILES COC1=CC2=CC(=C1Cl)NC(=O)C[C@H](OC(=O)C(C)C)/C(C)=C/[C@H](C)[C@@H]1C[C@@](O)(NC(=O)O1)[C@H](OC)/C=C/C=C(\C)C2
- CoA (MNXM727276; chebi:57287), C21H32N7O16P3S, charge -4, SMILES CC(C)(COP(=O)([O-])OP(=O)([O-])OC[C@H]1O[C@@H](N2C=NC3=C2N=CN=C3N)[C@H](O)[C@@H]1OP(=O)([O-])[O-])[C@@H](O)C(=O)NCCC(=O)NCCS

The same reaction in each source database:
- KEGG R09854: N-Demethyl-desepoxymaytansinol + 2-Methylpropanoyl-CoA <=> N-Demethyl-desepoxyansamitocin P-3 + CoA
- MetaCyc RXN-22937: isobutanoyl-CoA + N-desmethyl-4,5-desepoxy-maytansinol => N-demethyl--4,5-desepoxy-ansamitocin P-3 + coenzyme A
- ModelSEED rxn16695 (R09854): Isobutyryl-CoA + N-Demethyl-desepoxymaytansinol = CoA + N-Demethyl-desepoxyansamitocin P-3
